Pathway figure: Exosomal miR‐223 in Chronic Skeletal Muscle Inflammation
Paper: Role of Exosomal miR‐223 in Chronic Skeletal Muscle Inflammation. Yuan Tian, et al. Orthop Surg. 2022 Apr;14(4):644-651. PMC9002075, F2

Caption: Exosomal miR‐223 is involved in the regulation of chronic inflammation in skeletal muscle. Neutrophils, and pro‐inflammatory M1‐macrophages first clear away the damaged tissue and aggravate the muscle injury, accompanied by the infiltration of M2‐macrophages. M1‐macrophages and M2‐macrophages release different inflammatory factors correspondingly. In general, NF‐κB binds to its inhibitory protein (IκBs) in the cytoplasm and remains in an inactive state. When IKK is activated, IκB‐α can be phosphorylated to remove its inhibition on NF‐κB, and allow free NF‐κB transferring into the nucleus to play the role of the transcription factor to produce TNF‐α. The long‐term presence of pro‐inflammatory TNF‐α continuously activates the NF‐κB signaling pathway, which forms a vicious circle, eventually leading to chronic inflammation. MiR‐223‐mediated inhibition of IKK‐α (a target of miR‐223) in macrophages, inhibits the activation of the NF‐κB inflammatory pathway and reduces the production of pro‐inflammatory cytokines such as TNF‐α, thus breaking the vicious circle of chronic inflammation.
